MNXR192951: reaction in the MetaNetX namespace

Reaction: prepatellamide C containing thiazoline residues (MNXM1132219) + N-terminal L-alpha-amino-acid residue (MNXM729029) = patellamide C precursor peptide lacking leader peptide (MNXM1134068)
Mass and charge balanced.
Compounds:
- prepatellamide C containing thiazoline residues (MNXM1132219; metacycM:CPD-22796), C37H50N8O6S2, charge 0, SMILES CC[C@H](C)[C@@H]1NC(=O)[C@H]2CSC(=N2)[C@H](C)NC(=O)[C@H]2N=C(O[C@@H]2C)[C@H](C(C)C)NC(=O)[C@H]2CSC(=N2)[C@H](CC2=CC=CC=C2)NC(=O)[C@H]2N=C1O[C@@H]2C
- N-terminal L-alpha-amino-acid residue (MNXM729029; chebi:78597), C2H4NO*2, charge 1, SMILES [*]C(=O)[C@H]([*])[NH3+]
- patellamide C precursor peptide lacking leader peptide (MNXM1134068; metacycM:CPD-22795), C39H54N9O7S2*2, charge 1, SMILES [*]C(=O)[C@H]([*])NC(=O)[C@@H]1CSC([C@H](CC2=CC=CC=C2)NC(=O)[C@H]2N=C([C@@H](NC(=O)[C@@H]3CSC([C@H](C)NC(=O)[C@H]4N=C([C@@H]([NH3+])C(C)C)O[C@@H]4C)=N3)[C@@H](C)CC)O[C@@H]2C)=N1

The same reaction in each source database:
- MetaCyc RXN-21198: patellamide C precursor peptide lacking leader peptide => prepatellamide C containing thiazoline residues + a peptide
